D-ribose degradation in Escherichia coli (strain K12 / MC4100 / BW2952)

Class: Carbohydrate metabolism

Sub-pathway: D-ribose 5-phosphate from beta-D-ribopyranose
Step 1 of 2: D-ribose pyranase, gene rbsD (BWG_3439), UniProt C4ZZ26, EC 5.4.99.62
  beta-D-ribopyranose = beta-D-ribofuranose [RHEA:25432]
  Location: Cytoplasm
  Function: Catalyzes the interconversion of beta-pyran and beta-furan forms of D-ribose.
  Evidence for the pathway: by sequence model
